Organism: Phocaeicola vulgatus (strain ATCC 8482 / DSM 1447 / JCM 5826 / CCUG 4940 / NBRC 14291 / NCTC 11154) (Bacteroides vulgatus)

Sub-pathway: phosphatidylethanolamine from CDP-diacylglycerol
Step 2 of 2: Phosphatidylserine decarboxylase proenzyme, gene psd (BVU_1884), UniProt A6L1J5, EC 4.1.1.65
  a 1,2-diacyl-sn-glycero-3-phospho-L-serine + H(+) = a 1,2-diacyl-sn-glycero-3-phosphoethanolamine + CO2 [RHEA:20828]
  Cofactors: pyruvate
  Location: Cell membrane; Peripheral membrane protein
  Function: Catalyzes the formation of phosphatidylethanolamine (PtdEtn) from phosphatidylserine (PtdSer).
  Evidence for the pathway: by sequence model

Pathway: phosphatidylethanolamine biosynthesis (phospholipid metabolism) in Phocaeicola vulgatus (strain ATCC 8482 / DSM 1447 / JCM 5826 / CCUG 4940 / NBRC 14291 / NCTC 11154) (Bacteroides vulgatus).
